Caption: (a) The ATM model of the p53 signaling pathway []. (b) Connectivity configuration for the model. Blocks 1–4 form a negative feedback loop (p53 production→Mdm2mRNA→Mdm2→Mdm2_p53→p53 degradation) and Block 5–8 comprise a cascade reaction (IR event→damDNA→ATMA→p53 and Mdm2 phosphorylation) which triggers an oscillation in the loop. Note that the rates of Mdm2-dependent p53 degradation (Reaction 4) and Mdm2_P degradation (Reaction 22) are propagated to the blocks that produce p53tot (Block 1) and Mdm2tot (Block 4), respectively. Note also that p53 and Mdm2 react with each other and also with ATMA, so fan-out configuration is used for Block 2, 7, and 8. (a) Adapted from the figure originally published in [C. J. Proctor and D. A. Gray, “Explaining oscillations and variability in the p53-Mdm2 system,” BMC Syst. Biol., vol. 2, p. 75, 2008], available from: http://www.biomedcentral.com/1752-0509/2/75. Copyright 2008 Proctor and Gray; licensee BioMed Central Ltd. This is an Open Access article distributed under the terms of the Creative Commons Attribution License (http://creativecommons.org/licenses/by/2.0).
Paper: A Digitally Programmable Cytomorphic Chip for Simulation of Arbitrary Biochemical Reaction Networks. Sung Sik Woo, et al. IEEE Trans Biomed Circuits Syst. ;12(2):360-378. PMC5922985, F12
Pathway figure: The ATM model of the p53 signaling pathway
